Curated chemical-gene interactions, Comparative Toxicogenomics Database
Organism: Gallus gallus

The compound results in increased expression of mRNA:
- AHR1A (PMID 29606035)

Interactions in context:
- the compound inhibits the reaction [[6-fluorotestosterone co-treated with Norgestrel] binds to and results in increased activity of AR protein] (PMID 33049310)
- the compound binds to and results in increased activity of ESR1 protein (PMID 33049310)

Effects on cell and tissue processes:
- the compound affects cellular response to DNA damage stimulus, in Thymus Gland, Bursa, Synovial (PMID 28030985)
- the compound results in increased negative regulation of single strand break repair, in Thymus Gland, Bursa, Synovial (PMID 28030985)

Compound: pyrene (MeSH C030984)
